Organism: Streptococcus gordonii (strain Challis / ATCC 35105 / BCRC 15272 / CH1 / DL1 / V288)

Member: Arginine regulator, gene argR (SGO_1588), UniProt Q8GND0
  Location: Cytoplasm
  Function: In the presence of arginine, coactivates the transcription of the arcABDC operon, with other regulatory proteins such as ArcR and CcpA.

Sub-pathway: carbamoyl phosphate from L-arginine
Step 1 of 2: Arginine deiminase, gene arcA (SGO_1593), UniProt A8AYL1, EC 3.5.3.6
  L-arginine + H2O = L-citrulline + NH4(+) [RHEA:19597]
  Location: Cytoplasm
  Evidence for the pathway: by sequence model
Step 2 of 2: Ornithine carbamoyltransferase, catabolic, gene arcB (SGO_1592), UniProt Q8GND4, EC 2.1.3.3
  carbamoyl phosphate + L-ornithine = L-citrulline + phosphate + H(+) [RHEA:19513]
  Location: Cytoplasm
  Evidence for the pathway: by sequence model

Pathway: L-arginine degradation via ADI pathway (amino-acid degradation) in Streptococcus gordonii (strain Challis / ATCC 35105 / BCRC 15272 / CH1 / DL1 / V288).
